Mechanisms by which HIV protease inhibitors (HPIs) enhance radiosensitivity
Targeting the AKT pathway: Repositioning HIV protease inhibitors as radiosensitizers. Jayant S. Goda, et al. Indian J Med Res. 2016 Feb;143(2):145-159. PMC4859124, F2

Mechanisms by which HIV protease inhibitors (HPIs) enhance radiosensitivity. Nelfinavir and other HPIs induce endoplasmic reticulum (ER) stress resulting in unfolded protein response (UPR) which leads to phosphorylation of eukaryotic initiation factor 2 α (eIf2α) leading to global inhibition of protein synthesis and reduced tumour cell survival. A second mechanism is by activation of growth arrest and DNA damage-inducible protein (GADD 34) and protein phosphatase1 (PP1) complex that dephosphorylates phospho-AKT to AKT resulting in decreased DNA replication and increased radiosensitivity. Dephosphorylation of AKT also reduces expression of hypoxia inducible factor (HIF1α) and vascular endothelial growth factor f (VEGF) leading to increased tumour cell oxygenation and decreased angiogenesis which indirectly contributes to enhanced radiosensitivity of the tumour. The third mechanism is by inactivation of nuclear factor Kappa-light-chain-enhancer of activated B cells (NF-kB) which leads to apoptosis and reduced tumour cell survival and thereby indirectly enhancing radiosensitivity. Dephosphorylation of pAKT also activates proapoptotic proteins and inactivates antiapoptotic proteins resulting in activation of apoptotic pathway. Adapted and reproduced from of Ref. with permission from publisher, Taylor and Francis.
